Pathway: pentose phosphate pathway
Organism: Cupriavidus metallidurans (strain ATCC 43123 / DSM 2839 / NBRC 102507 / CH34) (Ralstonia metallidurans)

Class: Carbohydrate degradation

Sub-pathway: D-glyceraldehyde 3-phosphate and beta-D-fructose 6-phosphate from D-ribose 5-phosphate and D-xylulose 5-phosphate (non-oxidative stage)
Step 2 of 3: Transaldolase, gene tal (Rmet_2089), UniProt Q1LLK8, EC 2.2.1.2
  D-sedoheptulose 7-phosphate + D-glyceraldehyde 3-phosphate = D-erythrose 4-phosphate + beta-D-fructose 6-phosphate [RHEA:17053]
  Location: Cytoplasm
  Function: Transaldolase involved in the non-oxidative phase in the pentose phosphate pathway. Catalyzes the reversible conversion of sedoheptulose-7-phosphate and D-glyceraldehyde 3-phosphate into erythrose-4-phosphate and beta-D-fructose 6-phosphate. Transaldolase is important for the balance of metabolites in the pentose-phosphate pathway.
  Evidence for the pathway: by sequence model
